SynGO synapse annotation of Kif21b
Organism: Mus musculus
Type: Gene Ontology causal activity model
Rationale: Figure 2: KIF21B is essential for AMPAR endocytosis. Knockout mice have a deficit in hippocampal LTD (ephys), fail to internalize GluR2 (GRIA2) upon NMDA stimulus and have impaired structural plasticity (unchanged spine density after stimulus). Figure 3: Y2H and reverse-IP assays showed KIF21B conditionally binds to ELMO1. Figure 4: KIF21B regulates the exit of ELMO1 from the dendritic spine. Time-lapse fluorescence micrographs of ELMO1-TagRFP-transfected dissociated hippocampal neurons revealed impaired ELMO1 dendritic spine-to-shaft translocation in KIF21B knockout mice. Figure S5, related to Figure 4 and 5: Accumulated KIF21B and ELMO1 co-localize with early and late endosomes. Figure 5, 6: Homotypic fusion of endosomes induces KIF21B and ELMO1 accumulation and KIF21B-dependent ELMO1 accumulation universally occurred upon NMDAR-mediated LTD. Authors conclude that "KIF21B sequesters ELMO1 Rac1GEF from dendritic spines to shaft endosomes". "We identified a Rac1 activity cycle in wild-type hippocampal neurons (Figures 7A and 7B) that is terminated through an atypical scaffolding activity of KIF21B kinesin for ELMO1 that is essential in driving the spine-to-shaft translocation of ELMO1 (Figures 4C-4E). This cycle was considered fundamental to NMDAR-dependent LTD expression because KIF21B/ELMO1 accumulation was consistently induced by the chemical, electrical, or behavioral stimuli that cause NMDAR-mediated LTD and fear extinction (Figure 6), and pharmacological recovery of this Rac1 cycle by CPYPP could significantly restore the LTD-associated cellular and behavioral phenotypes in Kif21b -/- mice (Figures 7G-7I and 7L-7S).". Experimental description: M&M: "A Kif21b-knockout mouse line was established by homologous recombination of C57BL/6-derived RENKA ESCs as previously described (Mishina and Sakimura, 2007)" antibody: "An anti-KIF21B antibody was raised in rabbits using the peptide AFKKRAKLQAENSEETDENC (568-586 aa) and affinity purified"
Gene products: Kif21b

Annotated activities:
1. activity of Kif21b [cell-based assay, confocal microscopy, electron microscopy, immunodetection assay, knockout, over expression analysis: PMID 29949770]
   occurs in: postsynaptic endosome (part of glutamatergic synapse (part of hippocampal formation)) [PMID 29949770]